MNXR176412: beta-porphyranase

Reaction: alpha-L-galactopyranose-6-sulfate-(1,3)-beta-D-galactose + a neoagaro-oligosaccharide = Porphyrans + H2O
Not balanced or not checked.
Compounds:
- alpha-L-galactopyranose-6-sulfate-(1,3)-beta-D-galactose (MNXM22495; metacycM:CPD-13440), C12H21O14S, charge -1, SMILES O=S(=O)([O-])OC[C@@H]1O[C@@H](O[C@@H]2[C@@H](O)[C@H](O)O[C@H](CO)[C@@H]2O)[C@@H](O)[C@H](O)[C@@H]1O
- a neoagaro-oligosaccharide (MNXM8936; metacycM:Neoagaro-oligosaccharides), C24H37O19*, charge 0, SMILES [*]O[C@@H]1O[C@H](CO)[C@H](O)[C@H](O[C@@H]2O[C@H]3CO[C@@H]([C@@H]2O)[C@@H]3O[C@@H]2O[C@H](CO)[C@H](O)[C@H](O[C@@H]3O[C@H]4CO[C@@H]([C@@H]3O)[C@@H]4O)[C@H]2O)[C@H]1O
- Porphyrans (MNXM727708; seedM:cpd27905), C25H39O23S*2, charge -1, SMILES [*]O[C@@H]1O[C@H]2CO[C@@H]([C@@H]1O)[C@@H]2O[C@@H]1O[C@H](CO)[C@H](O)[C@H](O[C@@H]2O[C@@H](COS(=O)(=O)[O-])[C@@H](O[C@@H]3O[C@H](COC)[C@H](O)[C@H](O[*])[C@H]3O)[C@@H](O)[C@@H]2O)[C@H]1O
- H2O (WATER; mnx:WATER), H2O, charge 0, SMILES [H]O[H]
EC numbers: 3.2.1.178 (beta-porphyranase)

The same reaction in each source database:
- ModelSEED rxn22888 (beta-porphyranase; PorA; PorB; RXN-12422.c; endo-beta-porphyranase; porphyran beta-D-galactopyranose-(1->4)-alpha-L-galactopyranose-6-sulfate 4-glycanohydrolase; porphyranase): H2O + Porphyrans = LS6-G + Neoagaro-oligosaccharides
